MirhakkakSchaeuble2021 - a Candida albicans genome-scale metabolic model reconstruction (BioModels MODEL2110210002): Reactions with no subsystem (part 10 of 17)
Organism: Candida albicans
3082 reactions and 770 genes.

- H2O + 1-(5-phospho-D-ribosyl)-ATP -> diphosphate + N1-(5-Phospho-D-ribosyl)-AMP in the cytosol. r0910YCM606R04035, encoded by HIS4 [CAALFM_C400140CA].
- H2O + N1-(5-Phospho-D-ribosyl)-AMP -> 1-(5-phospho-D-ribosyl)-5-[(5-phospho-D-ribosylamino)methylideneamino]imidazole-4-carboxamide in the cytosol. r0909YCM606R04037, encoded by HIS4 [CAALFM_C400140CA].
- 1-(5-phospho-D-ribosyl)-5-[(5-phospho-D-ribosylamino)methylideneamino]imidazole-4-carboxamide -> 5-[(5-phospho-1-deoxy-D-ribulos-1-ylamino)methylideneamino]-1-(5-phospho-D-ribosyl)imidazole-4-carboxamide in the cytosol. r0007YCM606R04640, encoded by CAALFM_C405640CA.
- L-glutamine + 5-[(5-phospho-1-deoxy-D-ribulos-1-ylamino)methylideneamino]-1-(5-phospho-D-ribosyl)imidazole-4-carboxamide -> L-glutamate + D-erythro-1-(imidazol-4-yl)glycerol 3-phosphate + 5-amino-1-(5-phospho-D-ribosyl)imidazole-4-carboxamide in the cytosol. r0563YCM606R04558, encoded by HIS7 [CAALFM_C703720CA].
- D-erythro-1-(imidazol-4-yl)glycerol 3-phosphate -> H2O + 3-(imidazol-4-yl)-2-oxopropyl phosphate in the cytosol. r0564YCM606R03457, encoded by HIS3 [CAALFM_C204810WA].
- 5-phospho-alpha-D-ribose 1-diphosphate + nicotinate -> diphosphate + Nicotinate D-ribonucleotide in the cytosol. r0774YCM606R01724, encoded by NPT1 [CAALFM_C704040CA].
- H2O + NMN <-> Nicotinate D-ribonucleotide + NH3 in the cytosol. Nicotinamide-D-ribonucleotide amidohydrolase, no gene assigned.
- H2O + Nicotinate D-ribonucleotide -> phosphate + Nicotinate D-ribonucleoside in the cytosol. R597ANIGERR03346, encoded by PHO100 [CAALFM_C107430WA] or CAALFM_C101400CA or ISN1 [CAALFM_C101650WA] or SAC1 [CAALFM_C109990WA] or CAALFM_C303860WA or CAALFM_C400880WA or CAALFM_C504360CA or CAALFM_C603040CA.
- H2O + Nicotinate D-ribonucleoside -> D-ribose + nicotinate in the cytosol. nicotinate D-ribonucleoside ribohydrolase, encoded by CAALFM_C207430CA.
- ATP + Nicotinate D-ribonucleoside -> ADP + Nicotinate D-ribonucleotide in the cytosol. r545iLC915R03347, encoded by CAALFM_CR04230WA.
- 5-phospho-alpha-D-ribose 1-diphosphate + 7,8-H2pterin-6-ylmethyl-l-(4-aminophenyl)-1-deoxy-D-ribitol <-> diphosphate + 7,8-H2pterin-6-ylmethyl-l-(4-aminophenyl)-1-deoxy-5-[1-alpha -D- ribofuranosyl 5-phosphate]-D-ribitol in the cytosol. RXN10012MetaCyc, no gene assigned.
- ATP + 7,8-H2pterin-6-ylmethyl-l-(4-aminophenyl)-1-deoxy-5-[1-alpha -D- ribofuranosyl 5-phosphate]-D-ribitol <-> AMP + 7,8-H2pterin-6-ylmethyl-l-(4-aminophenyl)-1-deoxy-5-[1-alpha -D- ribofuranosyl triphosphate]-D-ribitol in the cytosol. RXN10013MetaCyc, no gene assigned.
- (S)-2-hydroxyglutarate + 7,8-H2pterin-6-ylmethyl-l-(4-aminophenyl)-1-deoxy-5-[1-alpha -D- ribofuranosyl triphosphate]-D-ribitol <-> diphosphate + demethylated 7,8-dihydromethanopterin in the cytosol. RXN10014MetaCyc, no gene assigned.
- 5-phospho-alpha-D-ribose 1-diphosphate + 4-aminobenzoate <-> CO2 + diphosphate + 4-(beta-D-ribofuranosyl)aminobenzene-5'-phosphate in the cytosol. 4-(beta-D-ribofuranosyl)hydroxybenzene 5'-phosphate synthase, no gene assigned.
- (2-amino-4-hydroxy-7,8-dihydropteridin-6-yl)methyl trihydrogen diphosphate + 4-(beta-D-ribofuranosyl)aminobenzene-5'-phosphate <-> diphosphate + 7,8-H2pterin-6-yl-methyl-4-(beta-D-ribofuranosyl)aminobenzene 5'-phosphate in the cytosol. dihydropteroate synthase, no gene assigned.
- 7,8-H2pterin-6-yl-methyl-4-(beta-D-ribofuranosyl)aminobenzene 5'-phosphate <-> 7,8-H2pterin-6-ylmethyl-l-(4-aminophenyl)-1-deoxy-D-ribitol 5'-phosphate in the cytosol. RXN10010MetaCyc, no gene assigned.
- H2O + 7,8-H2pterin-6-ylmethyl-l-(4-aminophenyl)-1-deoxy-D-ribitol 5'-phosphate <-> phosphate + 7,8-H2pterin-6-ylmethyl-l-(4-aminophenyl)-1-deoxy-D-ribitol in the cytosol. RXN10011MetaCyc, no gene assigned.
- H2O + L-glutamine + 5-phospho-alpha-D-ribose 1-diphosphate -> diphosphate + L-glutamate + 5-phospho-D-ribosylamine in the cytosol. r1033AORYZAE, encoded by ADE4 [CAALFM_C107710CA].
- uracil + 5-phospho-alpha-D-ribose 1-diphosphate -> diphosphate + UMP in the cytosol. r1074YCM606R00966, encoded by FUR1 [CAALFM_C503390CA].
- 5-phospho-alpha-D-ribose 1-diphosphate + guanine -> diphosphate + GMP in the cytosol. r0527YCM606R01229, encoded by APT1 [CAALFM_C201430WA] or HPT1 [CAALFM_C202740CA].
- 5-phospho-alpha-D-ribose 1-diphosphate + adenine -> diphosphate + AMP in the cytosol. r0139YCM606R00190, encoded by APT1 [CAALFM_C201430WA] or HPT1 [CAALFM_C202740CA].
- 5-phospho-alpha-D-ribose 1-diphosphate + Thioguanine <-> diphosphate + 6-Thioguanosine monophosphate in the cytosol. 6-thioguanosine monophosphate:diphosphate phospho-D-ribosyltransferase, encoded by HPT1 [CAALFM_C202740CA].
- NAD(+) + 3-isopropylmalate <-> NADH + CO2 + 4-methyl-2-oxopentanoate in the cytosol. 3-isopropylmalate dehydrogenase, encoded by LEU2 [CAALFM_C700400WA].
- 4-methyl-2-oxopentanoate + Enzyme N6-(lipoyl)lysine -> CO2 + [Dihydrolipoyllysine-residue (2-methylpropanoyl)transferase] S-(3-methylbutanoyl)dihydrolipoyllysine in the cytosol. r0664iAL1006R01702, no gene assigned.
- 4-methyl-2-oxopentanoate -> CO2 + 3-methylbutanal in the cytosol. r0072YCM606, encoded by ARO10 [CAALFM_CR06860CA].
- NADH + 3-methylbutanal -> NAD(+) + isoamylol in the cytosol. r0179YCM606R05685, no gene assigned.
- NADH + 2,5-diamino-6-hydroxy-4-(5'-phosphoribosylamino)-pyrimidine <-> NAD(+) + 2,5-diamino-6-(5-phosphono)ribitylamino-4(3H)-pyrimidinone in the cytosol. 2,5-diamino-6-(5-phospho-D-ribitylamino)pyrimidin-4(3H)-one:NAD+ 1'-oxidoreductase, encoded by CAALFM_C112810WA.
- NADH + Aldophosphamide <-> NAD(+) + Alcophosphamide in the cytosol. alcophosphamide:NAD+ oxidoreductase, encoded by ADH2 [CAALFM_C108330CA].
- NAD(+) + n-propanol <-> NADH + propanal in the cytosol. Propane-1,3-diol:NAD+ 1-oxidoreductase, no gene assigned.
- NAD(+) + S-1-(4-hydroxyphenyl)-ethanol <-> NADH + 4-hydroxyacetophenone in the cytosol. rxn04700, encoded by IFE1 [CAALFM_C104750WA] or IFE2 [CAALFM_CR05340CA] or FOX2 [CAALFM_C300810CA] or CAALFM_C401510WA.
- NADPH + oxygen + 4-hydroxyacetophenone -> H2O + NADP(+) + 4-hydroxyphenylacetate in the cytosol. (4-hydroxyphenyl)ethan-1-one,NADPH:oxygen oxidoreductase (ester-forming), no gene assigned.
- NAD(+) + (R)-mandelate <-> NADH + Benzoylformate in the cytosol. rxn02687, no gene assigned.
- FMN + (S)-mandelate <-> FMNH2 + Benzoylformate in the cytosol. (S)-2-hydroxy-2-phenylacetate:acceptor 2-oxidoreductase, no gene assigned.
- oxygen + FMNH2 + ethylnitronate -> H2O + FMN + acetaldehyde + nitrite in the cytosol. ethylnitronate:oxygen 2-oxidoreductase (nitrite-forming), encoded by CAALFM_C703780CA.
- H2O + FMN -> phosphate + riboflavin in the cytosol. r0116YCM606R00548, encoded by LTP1 [CAALFM_C108260CA] or PHO113 [CAALFM_CR02180WA] or PHO112 [CAALFM_CR02400WA].
- ATP + riboflavin -> ADP + FMN in the cytosol. r0965YCM606R00549, encoded by CAALFM_CR03740CA.
- ATP + FMN -> diphosphate + FAD in the cytosol. r0440YCM606R00161, encoded by FAD1 [CAALFM_C108650CA].
- H2O + NAD(+) + D-erythrose 4-phosphate <-> NADH + 4-Phospho-D-erythronate in the cytosol. D-erythrose 4-phosphate:NAD+ oxidoreductase, no gene assigned.
- H2O + NAD(+) + chloroacetaldehyde -> NADH + chloroacetate in the cytosol. Chloroacetaldehyde:NAD+ oxidoreductase, encoded by CAALFM_C100410CA or ALD5 [CAALFM_C202970CA] or CAALFM_C702010CA.
- H2O + NAD(+) + 1-Methylimidazole-4-acetaldehyde -> NADH + 1-Methyl-4-imidazoleacetic acid in the cytosol. 3-Methylimidazole acetaldehyde:NAD+ oxidoreductase, encoded by CAALFM_CR04870CA.
- NAD(+) + L-iditol <-> NADH + L-sorbose in the cytosol. R206ANIGERR07145, no gene assigned.
- FAD + D-Sorbitol <-> L-sorbose + FADH2 in the cytosol. D-Sorbitol:(acceptor) 1-oxidoreductase, no gene assigned.
- NAD(+) + cis-1,2-Dihydroxy-1,2-dihydro-7-hydroxymethylnaphthalene <-> NADH + 1,2-Dihydroxy-7-hydroxymethylnaphthalene in the cytosol. cis-1,2-dihydronaphthalene-1,2-diol:NAD+ 1,2-oxidoreductase, no gene assigned.
- oxygen + 1,2-Dihydroxy-7-hydroxymethylnaphthalene <-> 2-Hydroxy-7-hydroxymethylchromene-2-carboxylate in the cytosol. rxn04741, no gene assigned.
- 2-Hydroxy-7-hydroxymethylchromene-2-carboxylate <-> 2-Hydroxy-4-hydroxymethylbenzalpyruvate in the cytosol. rxn04742, no gene assigned.
- NAD(+) + (3S,6R)-6-hydroxy-3-isopropenyl-heptanoate <-> NADH + (3S)-3-isopropenyl-6-oxoheptanoate in the cytosol. (3S,6R)-6-hydroxy-3-isopropenylheptanoate dehydrogenase, no gene assigned.
- (4S)-7-hydroxy-4-isoprenyl-7-methyl-2-oxo-oxepanone <-> (3S)-3-isopropenyl-6-oxoheptanoate in the cytosol. R09391, no gene assigned.
- H2O + NAD(+) + 5-Hydroxyindoleacetaldehyde -> NADH + 5-Hydroxyindoleacetate in the cytosol. r156iLC915R04903, encoded by CAALFM_C100410CA or ALD5 [CAALFM_C202970CA] or CAALFM_C702010CA.
- NAD(+) + CoA + (2S)-2-isopropyl-3-oxosuccinate -> NADH + 2 CO2 + 3-isovaleryl-CoA in the cytosol. r805AORYZAE, encoded by LPD1 [CAALFM_CR07400CA].
- FAD + 3-isovaleryl-CoA -> FADH2 + 2-methylbut-2-enol-coenzyme A in the cytosol. r806AORYZAE, no gene assigned.
- ATP + bicarbonate + 2-methylbut-2-enol-coenzyme A -> ADP + phosphate + trans-3-methylglutaconyl-CoA in the cytosol. r807AORYZAE, no gene assigned.
- NAD(+) + 3-(4-hydroxyphenyl)-3-hydroxy-propionyl-CoA <-> NADH + 3-(4-hydroxyphenyl)-3-oxo-propionyl-CoA in the cytosol. 3-hydroxyacyl-CoA dehydrogenase, no gene assigned.
- NAD(+) + ethanol -> NADH + acetaldehyde in the cytosol. r0163YCM606R00754, encoded by ADH2 [CAALFM_C108330CA].
- H2O + NAD(+) + betaine aldehyde -> NADH + glycine betaine in the cytosol. r749AORYZAER02565, no gene assigned.
- NAD(+) + 3-hydroxylauroyl-CoA -> NADH + 3-oxolauroyl-CoA in the cytosol. ry129YCM606, no gene assigned.
- NAD(+) + (r)-3-hydroxyoctanoyl-coa -> NADH + 3-oxooctanoyl-CoA in the cytosol. ry135YCM606, no gene assigned.
- CoA + 3-oxooctanoyl-CoA -> acetyl-CoA + hexanoyl-CoA in the cytosol. ry147YCM606, encoded by POT1-2 [CAALFM_C200780WA] or FOX3 [CAALFM_C301460CA] or POT1 [CAALFM_CR00150CA].
- oxygen + hexanoyl-CoA -> H2O2 + trans-hex-2-enoyl-CoA in the cytosol. ry99YCM606, encoded by PXP2 [CAALFM_C301930WA] or POX1-3 [CAALFM_C301960CA] or POX1 [CAALFM_C603560WA].
- H2O + trans-hex-2-enoyl-CoA -> 3-hydroxyhexanoyl-CoA in the cytosol. (S)-Hydroxyhexanoyl-CoA hydro-lyase, no gene assigned.
- FADH2 + trans-hex-2-enoyl-CoA -> FAD + hexanoyl-CoA in the cytosol. Hexanoyl-CoA:(acceptor) 2,3-oxidoreductase, encoded by PXP2 [CAALFM_C301930WA] or POX1-3 [CAALFM_C301960CA] or POX1 [CAALFM_C603560WA] or CAALFM_CR08920WA.
- H2O + hexanoyl-CoA -> CoA + hexanoate in the cytosol. ry95YCM606, no gene assigned.
- NADPH + trans-hex-2-enoyl-CoA -> NADP(+) + hexanoyl-CoA in the cytosol. trans-Hex-2-enoyl-CoA reductase, encoded by MRF1 [CAALFM_C111700CA] or ETR1 [CAALFM_C300200CA].
- H2O + trans-hex-2-enoyl-CoA -> (r)-3-hydroxyhexanoyl-coa in the cytosol. ry117YCM606, no gene assigned.
- NADH + 3-oxooctanoyl-CoA -> NAD(+) + 3-hydroxyoctanoyl-CoA in the cytosol. (S)-Hydroxyoctanoyl-CoA:NAD+ oxidoreductase, no gene assigned.
- ATP + NAD(+) -> NADP(+) + ADP in the cytosol. r0765YCM606R00104, encoded by CAALFM_C306110CA.
- NADH + oxygen + (+)-bornane-2,5-dione <-> H2O + NAD(+) + (+)-5-oxo-1,2-campholide in the cytosol. (+)-bornane-2,5-dione,NADH:oxygen oxidoreductase (1,2-lactonizing), no gene assigned.
- NAD(+) + Decanoyl-[acp] -> NADH + trans-Dec-2-enoyl-[acp] in the cytosol. Decanoyl-[acyl-carrier protein]:malonyl-CoA, encoded by FAS1 [CAALFM_C500190CA] or CAALFM_CR04240CA.
- (3R)-3-Hydroxydecanoyl-[acyl-carrier protein] <-> H2O + trans-Dec-2-enoyl-[acp] in the cytosol. r1211AORYZAER04535, encoded by (FAS1 [CAALFM_C500190CA] and FAS2 [CAALFM_C304830CA]) or CAALFM_CR04240CA.
- NADPH + trans-Dec-2-enoyl-[acp] -> NADP(+) + Decanoyl-[acp] in the cytosol. r1213AORYZAER04962, encoded by FAS1 [CAALFM_C500190CA] and FAS2 [CAALFM_C304830CA].
- Malonyl-[acyl-carrier protein] + Decanoyl-[acp] -> CO2 + Acyl-carrier protein + 3-Oxododecanoyl-[acp] in the cytosol. R623ANIGERR04963, encoded by (FAS1 [CAALFM_C500190CA] and FAS2 [CAALFM_C304830CA]) or CAALFM_CR04240CA.
- 2 NADPH + Malonyl-[acyl-carrier protein] + Decanoyl-[acp] -> H2O + 2 NADP(+) + CO2 + Acyl-carrier protein + Dodecanoyl-[acyl-carrier protein] in the cytosol. R627ANIGER, no gene assigned.
- Malonyl-[acyl-carrier protein] + Dodecanoyl-[acyl-carrier protein] -> CO2 + Acyl-carrier protein + 3-Oxotetradecanoyl-[acp] in the cytosol. R628ANIGERR04726, encoded by (FAS1 [CAALFM_C500190CA] and FAS2 [CAALFM_C304830CA]) or CAALFM_CR04240CA.
- H2O + Dodecanoyl-[acyl-carrier protein] -> Acyl-carrier protein + laurate in the cytosol. R702ANIGERR04014, encoded by FAS1 [CAALFM_C500190CA].
- ATP + CoA + laurate <-> diphosphate + AMP + lauroyl-CoA in the cytosol. r0400YCM606, encoded by FAA2-1 [CAALFM_C206070WA] or FAA21 [CAALFM_C302810CA] or FAA2 [CAALFM_C305980CA] or FAA2-3 [CAALFM_C704180WA] or FAA4 [CAALFM_CR10160WA].
- FAD + lauroyl-CoA -> FADH2 + trans-dodec-2-enoyl-CoA in the cytosol. Lauroyl-CoA:(acceptor) 2,3-oxidoreductase, encoded by PXP2 [CAALFM_C301930WA] or POX1-3 [CAALFM_C301960CA] or POX1 [CAALFM_C603560WA] or CAALFM_CR08920WA.
- H2O + trans-dodec-2-enoyl-CoA -> (3S)-Hydroxy-cis-dodec-5-enoyl-CoA in the cytosol. ry124YCM606, no gene assigned.
- 3-cis-dodecenoyl-CoA <-> trans-dodec-2-enoyl-CoA in the cytosol. 3-cis-Dodecenoyl-CoA delta3-cis-delta2-trans-isomerase, encoded by CAALFM_CR08670CA or ECI1 [CAALFM_CR08690CA].
- H2O + trans-dodec-2-enoyl-CoA -> 3-hydroxylauroyl-CoA in the cytosol. ry111YCM606, no gene assigned.
- NADPH + trans-dodec-2-enoyl-CoA -> NADP(+) + lauroyl-CoA in the cytosol. trans-Dodec-2-enoyl-CoA reductase, encoded by MRF1 [CAALFM_C111700CA] or ETR1 [CAALFM_C300200CA].
- malonyl-CoA + lauroyl-CoA -> CoA + CO2 + 3-oxotetradecanoyl-CoA in the cytosol. ry16YCM606, encoded by CAALFM_C305280CA or FEN1 [CAALFM_C112790CA] or FEN12 [CAALFM_C203230CA].
- CoA + 3-oxotetradecanoyl-CoA -> acetyl-CoA + lauroyl-CoA in the cytosol. r0105YCM606R03858, encoded by POT1-2 [CAALFM_C200780WA] or FOX3 [CAALFM_C301460CA] or POT1 [CAALFM_CR00150CA].
- 2 NADPH + Malonyl-[acyl-carrier protein] + Dodecanoyl-[acyl-carrier protein] -> H2O + 2 NADP(+) + CO2 + Acyl-carrier protein + Tetradecanoyl-[acp] in the cytosol. R632ANIGER, no gene assigned.
- H2O + Tetradecanoyl-[acp] -> Acyl-carrier protein + myristate in the cytosol. R703ANIGERR08159, encoded by FAS1 [CAALFM_C500190CA].
- Malonyl-[acyl-carrier protein] + Tetradecanoyl-[acp] -> CO2 + Acyl-carrier protein + 3-Oxohexadecanoyl-[acp] in the cytosol. R633ANIGERR04968, encoded by (FAS1 [CAALFM_C500190CA] and FAS2 [CAALFM_C304830CA]) or CAALFM_CR04240CA.
- 2 NADPH + Malonyl-[acyl-carrier protein] + Tetradecanoyl-[acp] -> H2O + 2 NADP(+) + CO2 + Acyl-carrier protein + Hexadecanoyl-[acp] in the cytosol. R637ANIGER, no gene assigned.
- 2 NADPH + Malonyl-[acyl-carrier protein] + Hexadecanoyl-[acp] -> H2O + 2 NADP(+) + CO2 + Acyl-carrier protein + Octadecanoyl-[acyl-carrier protein] in the cytosol. r1243AORYZAE, no gene assigned.
- H2O + Octadecanoyl-[acyl-carrier protein] -> Acyl-carrier protein + stearate in the cytosol. r1275AORYZAER08163, encoded by FAS1 [CAALFM_C500190CA].
- ATP + CoA + stearate <-> diphosphate + AMP + stearoyl-CoA in the cytosol. ry60YCM606, encoded by FAA2-1 [CAALFM_C206070WA] or FAA21 [CAALFM_C302810CA] or FAA2 [CAALFM_C305980CA] or FAA2-3 [CAALFM_C704180WA] or FAA4 [CAALFM_CR10160WA].
- oxygen + stearoyl-CoA -> H2O2 + trans-octadec-2-enoyl-CoA in the cytosol. r0124YCM606, encoded by PXP2 [CAALFM_C301930WA] or POX1-3 [CAALFM_C301960CA] or POX1 [CAALFM_C603560WA].
- NADPH + trans-octadec-2-enoyl-CoA -> NADP(+) + stearoyl-CoA in the cytosol. ry39YCM606, encoded by CAALFM_C101050CA.
- NADH + oxygen + stearoyl-CoA -> 2 H2O + NAD(+) + oleoyl-CoA in the cytosol. ry45YCM606, encoded by OLE2 [CAALFM_C207090CA] or OLE1 [CAALFM_C108360CA].
- NAD(+) + Homoisocitrate -> NADH + CO2 + 2-Oxoadipate in the cytosol. r0545YCM606R01934, encoded by LYS12 [CAALFM_CR01400WA].
- NAD(+) + 3-methoxy-4-hydroxyphenylglycol <-> NADH + 3-methoxy-4-hydroxyphenylglycolaldehyde in the cytosol. RXN10915MetaCyc, encoded by ADH2 [CAALFM_C108330CA].
- NAD(+) + 24-hydroxy-3-oxocholest-4-en-26-oyl-CoA <-> NADH + 3,24-dioxocholest-4-en-26-oyl-CoA in the cytosol. RXN12705MetaCyc, no gene assigned.
- ATP + CoA + 3,24-dioxo-cholest-4-en-26-oate <-> diphosphate + AMP + 3,24-dioxocholest-4-en-26-oyl-CoA in the cytosol. RXN12780MetaCyc, no gene assigned.
- NAD(+) + (S)-1-phenylethanol <-> NADH + acetophenone in the cytosol. (S)-1-phenylethanol:NAD+ oxidoreductase, no gene assigned.
- H2O + 2 ATP + bicarbonate + acetophenone <-> 2 ADP + 2 phosphate + 3-oxo-3-phenylpropanoate in the cytosol. acetophenone:carbon-dioxide ligase (ADP-forming), no gene assigned.
- ATP + CoA + 3-oxo-3-phenylpropanoate <-> diphosphate + AMP + 3-oxo-3-phenylpropionyl-CoA in the cytosol. benzoyl acetate: CoA ligase, no gene assigned.
- CoA + 3-oxo-3-phenylpropionyl-CoA -> acetyl-CoA + benzoyl-CoA in the cytosol. rxn03796, encoded by CAALFM_CR04240CA or POT1-2 [CAALFM_C200780WA] or FOX3 [CAALFM_C301460CA] or POT1 [CAALFM_CR00150CA].
- H2O + NAD(+) + all-trans-retinal -> NADH + AGN 100335 in the cytosol. retinal:NAD+ oxidoreductase, no gene assigned.
- NADPH + oxygen + AGN 100335 -> H2O + NADP(+) + all-trans-4-Hydroxyretinoic acid in the cytosol. rxn11902, encoded by (COQ6 [CAALFM_C103550CA] and CAALFM_C501290CA) or (DIT2 [CAALFM_CR04630CA] and DIT1 [CAALFM_CR04640WA]).
- NADPH + oxygen + AGN 100335 -> H2O + NADP(+) + all-trans-5,6-Epoxy-5,6-dihydroretinoic acid in the cytosol. rxn11901, encoded by (COQ6 [CAALFM_C103550CA] and CAALFM_C501290CA) or (DIT2 [CAALFM_CR04630CA] and DIT1 [CAALFM_CR04640WA]).
- NADPH + oxygen + AGN 100335 -> H2O + NADP(+) + all-trans-18-Hydroxyretinoic acid in the cytosol. rxn11900, encoded by (COQ6 [CAALFM_C103550CA] and CAALFM_C501290CA) or (DIT2 [CAALFM_CR04630CA] and DIT1 [CAALFM_CR04640WA]).
- NADH + L-dopa <-> NAD(+) + NH3 + 3-(2,3-dihydroxyphenyl)propanoate in the cytosol. 3,4-dihydroxyphenylalanine reductive deaminase, no gene assigned.
- NAD(+) + 17-alpha-hydroxypregnenolone <-> NADH + pregn-5-ene-3,20-dione-17-ol in the cytosol. RXN66350MetaCyc, no gene assigned.
- NAD(+) + Protein dithiol -> NADH + Protein disulfide in the cytosol. NADH:protein-disulfide oxidoreductase, no gene assigned.
- H2O + 2 NAD(+) + UDP-N-acetyl-alpha-D-mannosamine <-> 2 NADH + UDP-N-acetyl-2-amino-2-deoxy-D-mannuronate in the cytosol. UDP-N-acetyl-D-mannosamine:NAD+ 1-oxidoreductase, no gene assigned.
- NAD(+) + 2 Cbl <-> NADH + 2 vitamin B12 in the cytosol. cob(I)alamin:NAD+ oxidoreductase;; NADH:cob(II)alamin oxidoreductase, no gene assigned.
- NADH + (2E)-Octadecenoyl-[acp] <-> NAD(+) + Octadecanoyl-[acyl-carrier protein] in the cytosol. rxn07579, encoded by FAS1 [CAALFM_C500190CA] or DUS4 [CAALFM_C500290WA] or CAALFM_CR04240CA.
- H2O + 2 NAD(+) + UDP-N-acetyl-alpha-D-mannosamine <-> 2 NADH + UDP-N-acetyl-alpha-D-mannosaminouronate in the cytosol. UDP-N-acetyl-D-mannosaminuronic acid dehydrogenase, no gene assigned.
- NAD(+) + dihydrolipoamide -> NADH + lipoamide in the cytosol. r0505YCM606R01698, encoded by LPD1 [CAALFM_CR07400CA].
- NAD(+) + (2S,3S)-3-Hydroxy-2-methylbutanoyl-CoA <-> NADH + 2-methylacetoacetyl-CoA in the cytosol. r60iLC915R04203, no gene assigned.
- NAD(+) + Hexanoyl-[acp] <-> NADH + trans-Hex-2-enoyl-[acp] in the cytosol. Hexanoyl-[acyl-carrier protein]:malonyl-CoA, encoded by FAS1 [CAALFM_C500190CA] or CAALFM_CR04240CA.
- (R)-3-Hydroxyhexanoyl-[acp] <-> H2O + trans-Hex-2-enoyl-[acp] in the cytosol. ry11YCM606, encoded by ACO2 [CAALFM_CR05790CA].
- NADPH + trans-Hex-2-enoyl-[acp] -> NADP(+) + Hexanoyl-[acp] in the cytosol. ry14YCM606, no gene assigned.
- 2 NADPH + Malonyl-[acyl-carrier protein] + Hexanoyl-[acp] -> H2O + 2 NADP(+) + CO2 + Acyl-carrier protein + Octanoyl-[acp] in the cytosol. R617ANIGER, no gene assigned.
- H2O + Octanoyl-[acp] -> Acyl-carrier protein + octanoate in the cytosol. R700ANIGERR08157, no gene assigned.
- Malonyl-[acyl-carrier protein] + Octanoyl-[acp] -> CO2 + Acyl-carrier protein + 3-oxodecanoyl-[acp] in the cytosol. R618ANIGERR04960, encoded by (FAS1 [CAALFM_C500190CA] and FAS2 [CAALFM_C304830CA]) or CAALFM_CR04240CA.
- 2 NADPH + Malonyl-[acyl-carrier protein] + Octanoyl-[acp] -> H2O + 2 NADP(+) + CO2 + Acyl-carrier protein + Decanoyl-[acp] in the cytosol. R622ANIGER, no gene assigned.
- H2O + Decanoyl-[acp] -> Acyl-carrier protein + decanoate in the cytosol. R701ANIGERR08158, no gene assigned.
- Malonyl-[acyl-carrier protein] + Hexanoyl-[acp] -> CO2 + Acyl-carrier protein + 3-oxooctanoyl-[acp] in the cytosol. ry6YCM606, encoded by FAS2 [CAALFM_C304830CA].
- NADPH + 3-oxooctanoyl-[acp] -> NADP(+) + (3R)-3-Hydroxyoctanoyl-[acyl-carrier protein] in the cytosol. ry9YCM606, encoded by FAS2 [CAALFM_C304830CA] or CAALFM_CR00710CA.
- (3R)-3-Hydroxyoctanoyl-[acyl-carrier protein] <-> H2O + trans-Oct-2-enoyl-[acp] in the cytosol. ry12YCM606, encoded by ACO2 [CAALFM_CR05790CA].
- H2O + Hexanoyl-[acp] -> Acyl-carrier protein + hexanoate in the cytosol. R699ANIGER, encoded by FAS1 [CAALFM_C500190CA].
- NAD(+) + (2S,3R)-Aldose <-> NADH + (2S,3R)-Aldono-1,5-lactone in the cytosol. D-threo-aldose:NAD+ 1-oxidoreductase, no gene assigned.
- NAD(+) + Hexadecanoyl-[acp] -> NADH + trans-Hexadec-2-enoyl-[acp] in the cytosol. Hexadecanoyl-[acyl-carrier protein]:malonyl-CoA, encoded by FAS1 [CAALFM_C500190CA] or CAALFM_CR04240CA.
- NAD(+) + L-threonine -> NADH + L-2-amino-3-oxobutanoate in the cytosol. r731AORYZAER01465, no gene assigned.
- NADH + oxygen + (-)-alpha-pinene <-> H2O + NAD(+) + alpha-pinene oxide in the cytosol. RXN12972MetaCyc, no gene assigned.
- NAD(+) + 4-ethylphenol <-> NADH + 4-vinylphenol in the cytosol. 4-vinylphenol reductase, no gene assigned.
- 4-coumarate <-> CO2 + 4-vinylphenol in the cytosol. phenylacrylic acid decarboxylase, encoded by CAALFM_C603620CA.
- NADH + oxygen + 3-(3-Hydroxyphenyl)propanoate <-> H2O + NAD(+) + 3-(2,3-dihydroxyphenyl)propanoate in the cytosol. 3-(3-hydroxy-phenyl)propionate hydroxylase, no gene assigned.
- NAD(+) + diphosphate + AMP -> ATP + deamido-NAD(+) + NH3 in the cytosol. Deamino-NAD+:ammonia ligase (AMP-forming), encoded by CAALFM_C201530CA.
- H2O + deamido-NAD(+) -> AMP + Nicotinate D-ribonucleotide in the cytosol. Deamino-NAD+ nucleotidohydrolase, encoded by HAM1 [CAALFM_C503860WA] or CAALFM_C602410WA.
- NADH + indole-3-glycol aldehyde <-> NAD(+) + indole-3-glycol in the cytosol. RXN5424MetaCyc, encoded by ADH2 [CAALFM_C108330CA].
- NADH + Ureidoperacrylic acid <-> H2O + NAD(+) + Ureidoacrylate in the cytosol. R09981, no gene assigned.
- NAD(+) + phosphate + D-glyceraldehyde 3-phosphate <-> NADH + 3-phospho-D-glyceroyl phosphate in the cytosol. R16ANIGERR01061, encoded by TDH3 [CAALFM_C306870WA].
- ADP + 3-phospho-D-glyceroyl phosphate -> ATP + 3-phospho-D-glycerate in the cytosol. r0892YCM606R01512, encoded by PGK1 [CAALFM_C600750CA].
- 3-phospho-D-glycerate <-> 2-phospho-D-glycerate in the cytosol. r0893YCM606R01518, encoded by GPM2 [CAALFM_C104320WA] or GPM1 [CAALFM_C203270WA].
- 2-phospho-D-glycerate <-> H2O + phosphoenolpyruvate in the cytosol. r0366YCM606R00658, encoded by ENO1 [CAALFM_C108500CA].
- ADP + phosphoenolpyruvate -> ATP + pyruvate in the cytosol. r0962YCM606R00200, encoded by CDC19 [CAALFM_C205460WA].
- H2O + phosphoenolpyruvate + 2-Acetamido-2-deoxy-D-mannose <-> phosphate + N-acetyl-beta-neuraminate in the cytosol. N-acetylneuraminate synthase, no gene assigned.
- N-acetyl-alpha-neuraminate <-> N-acetyl-beta-neuraminate in the cytosol. RXN05329MetaCyc, no gene assigned.
- phosphoenolpyruvate + Shikimate 3-phosphate -> phosphate + 5-O-(1-carboxyvinyl)-3-phosphoshikimate in the cytosol. r0065YCM606R03460, encoded by ARO1 [CAALFM_C400890WA].
- 5-O-(1-carboxyvinyl)-3-phosphoshikimate -> phosphate + chorismate in the cytosol. r0279YCM606R01714, encoded by ARO2 [CAALFM_CR07710WA].
- L-glutamine + chorismate -> L-glutamate + 4-amino-4-deoxychorismate in the cytosol. r0066YCM606R01716, encoded by ABZ1 [CAALFM_C405290WA].
- 4-amino-4-deoxychorismate -> pyruvate + 4-aminobenzoate in the cytosol. r0067YCM606R05553, encoded by CAALFM_C202700CA.
- 4-aminobenzoate + (2-amino-4-hydroxy-7,8-dihydropteridin-6-yl)methyl trihydrogen diphosphate -> diphosphate + 7,8-dihydropteroate in the cytosol. r0351YCM606R03067, encoded by FOL1 [CAALFM_C500770CA].
- 4-aminobenzoate + 2-amino-6-(hydroxymethyl)-7,8-dihydropteridin-4-ol -> H2O + 7,8-dihydropteroate in the cytosol. r0350YCM606R03066, encoded by FOL1 [CAALFM_C500770CA].
- chorismate + NH3 -> H2O + pyruvate + anthranilate in the cytosol. Chorismate pyruvate-lyase (amino-accepting), encoded by TRP3 [CAALFM_C112210WA] and TRP2 [CAALFM_CR01590CA].
- H2O + (2E,4E)-6-(2-aminophenyl)-2-hydroxy-6-oxohexa-2,4-dienoate <-> anthranilate + (2E)-2-hydroxypenta-2,4-dienoate in the cytosol. RXN11543MetaCyc, no gene assigned.
- chorismate -> prephenate in the cytosol. r0278YCM606R01715, encoded by ARO7 [CAALFM_C111500CA].
- prephenate -> H2O + CO2 + keto-phenylpyruvate in the cytosol. r0938YCM606R01373, encoded by PHA2 [CAALFM_C302460CA].
- keto-phenylpyruvate -> CO2 + phenylacetaldehyde in the cytosol. r0854YCM606R01377, encoded by ARO10 [CAALFM_CR06860CA].
- oxaloacetate + L-arogenate <-> L-aspartate + prephenate in the cytosol. L-Aspartate:2-oxoglutarate aminotransferase, encoded by ARO8 [CAALFM_C200340CA].
- oxygen + L-aspartate -> H2O2 + Iminoaspartate in the cytosol. R582ANIGERR00481, no gene assigned.
- L-aspartate -> CO2 + beta-alanine in the cytosol. R456ANIGERR00489, encoded by GAD1 [CAALFM_C111660WA].
- L-aspartate + carbamoyl phosphate -> phosphate + N-carbamoyl-L-aspartate in the cytosol. r0214YCM606R01397, no gene assigned.
- H2O + (S)-dihydroorotate <-> N-carbamoyl-L-aspartate in the cytosol. r0349YCM606R01993, encoded by URA4 [CAALFM_C500900CA].
- ATP + L-aspartate + O-ureidohomoserine <-> diphosphate + AMP + canavaninosuccinate in the cytosol. RXN10MetaCyc, encoded by ARG1 [CAALFM_CR00620CA].
- H2O + oxygen + L-aspartate -> H2O2 + oxaloacetate + NH3 in the cytosol. R335ANIGERR00357, no gene assigned.
- NADH + oxaloacetate -> NAD(+) + (S)-malate in the cytosol. r0713YCM606R00342, encoded by MDH1-3 [CAALFM_C210480WA] or MDH1-1 [CAALFM_C401900CA] or MDH1 [CAALFM_CR00540CA].
- NAD(+) + pregnenolone <-> NADH + pregn-5-ene-3,20-dione in the cytosol. pregnenolone dehydrogenase, no gene assigned.
- pregn-5-ene-3,20-dione <-> progesterone in the cytosol. preg-5-en-3,20-dione isomerase, no gene assigned.
- NADPH + progesterone -> NADP(+) + 20alpha-Hydroxy-4-pregnen-3-one in the cytosol. 20alpha-Hydroxy-4-pregnen-3-one:NADP+ 20-oxidoreductase, no gene assigned.
- NADH + oxygen + (+)-limonene <-> H2O + NAD(+) + (-)-perillyl alcohol in the cytosol. RXN11493MetaCyc, no gene assigned.
- H2O + NAD(+) + L-2-aminoadipate 6-semialdehyde -> NADH + L-2-aminoadipate in the cytosol. r161iLC915R03102, encoded by CAALFM_C100410CA or ALD5 [CAALFM_C202970CA] or CAALFM_C702010CA.
- ATP + L-2-aminoadipate <-> diphosphate + L-2-Aminoadipate adenylate in the cytosol. r158iLC915R03098, encoded by LYS2 [CAALFM_C102820WA].
- L-2-Aminoadipate adenylate + Holo-Lys2 <-> AMP + alpha-Aminoadipoyl-S-acyl enzyme in the cytosol. r160iLC915R04863, encoded by LYS2 [CAALFM_C102820WA].
- NADPH + alpha-Aminoadipoyl-S-acyl enzyme -> NADP(+) + L-2-aminoadipate 6-semialdehyde + Holo-Lys2 in the cytosol. L-2-Aminoadipate-6-semialdehyde:NAD(P)+ 6-oxidoreductase, encoded by LYS2 [CAALFM_C102820WA].
- NADH + alpha-Aminoadipoyl-S-acyl enzyme -> NAD(+) + L-2-aminoadipate 6-semialdehyde + Holo-Lys2 in the cytosol. r159iLC915R04390, encoded by LYS2 [CAALFM_C102820WA].
- H2O + NAD(+) + 3,4-dihydroxyphenylglycolaldehyde -> NADH + 3,4-dihydroxymandelate in the cytosol. 3,4-Dihydroxymandelaldehyde:NAD+ oxidoreductase, encoded by CAALFM_CR04870CA.
- NAD(+) + (+)-5-exo-hydroxycamphor <-> NADH + (+)-bornane-2,5-dione in the cytosol. 5-exo-hydroxycamphor:NAD+ oxidoreductase, no gene assigned.
- NADH + 3-methylthiopropanal <-> NAD(+) + methionol in the cytosol. RXN7706MetaCyc, encoded by ADH2 [CAALFM_C108330CA].
- NAD(+) + (3S)-Hydroxypalmitoleoyl-CoA -> NADH + 3-oxopalmitoyl-CoA in the cytosol. ry139YCM606, no gene assigned.
- NADPH + 3-oxopalmitoyl-CoA -> NADP(+) + (s)-3-hydroxypalmitoyl-coa in the cytosol. ry24YCM606, encoded by CAALFM_CR06070WA.
- (s)-3-hydroxypalmitoyl-coa <-> H2O + trans-hexadec-2-enoyl-CoA in the cytosol. ry31YCM606, encoded by CAALFM_C703050WA or CAALFM_C703040WA or CAALFM_CR05140WA.
- NADPH + trans-hexadec-2-enoyl-CoA -> NADP(+) + palmitoyl-CoA in the cytosol. ry38YCM606, encoded by CAALFM_C101050CA.
- malonyl-CoA + palmitoyl-CoA -> CoA + CO2 + 3-oxooctadecanoyl-CoA in the cytosol. ry18YCM606, encoded by CAALFM_C305280CA or FEN1 [CAALFM_C112790CA] or FEN12 [CAALFM_C203230CA].
- NADH + oxygen + palmitoyl-CoA -> 2 H2O + NAD(+) + palmitoleoyl-CoA in the cytosol. ry44YCM606, encoded by OLE2 [CAALFM_C207090CA] or OLE1 [CAALFM_C108360CA].
- H2O + NAD(+) + 4-trimethylammoniobutanal -> NADH + 4-Trimethylammoniobutanoate in the cytosol. r157iLC915R03283, encoded by CAALFM_C100410CA or ALD5 [CAALFM_C202970CA] or CAALFM_C702010CA.
- H2O + NAD(+) + hypoxanthine -> NADH + xanthine in the cytosol. RXN7682MetaCyc, no gene assigned.
- H2O + NAD(+) + xanthine <-> NADH + urate in the cytosol. RXN0901MetaCyc, no gene assigned.
- 2 H2O + oxygen + urate <-> CO2 + H2O2 + (S)(+)-Allantoin in the cytosol. RXN05473MetaCyc, no gene assigned.